MNXR102226: Ornithine mitochondrial transport exchange with citruline

Reaction: PMF (MNXM01) [side 1] + L-citrulline (MNXM732471) [side 1] + L-ornithine (MNXM741175) [side 2] = PMF (MNXM01) [side 2] + L-citrulline (MNXM732471) [side 2] + L-ornithine (MNXM741175) [side 1]
Mass and charge balanced. Transport between compartments.

The same reaction in each source database:
- BiGG ORNt4m (Ornithine mitochondrial transport exchange with citruline): Ornithine [cytosol] + H+ [mitochondrion] + L-Citrulline [mitochondrion] = L-Citrulline [cytosol] + H+ [cytosol] + Ornithine [mitochondrion]
- Rhea 70787: L-citrulline(in) + L-ornithine(out) + H(+)(in) = L-citrulline(out) + L-ornithine(in) + H(+)(out)
